DNA polymerase iota
KEGG ortholog K03510
Symbol: POLI
EC: 2.7.7.7

## Pathways
Fanconi anemia pathway (map03460)

## Functional classification
KEGG Orthology (KO) > Brite Hierarchies > Protein families: genetic information processing > DNA repair and recombination proteins
Enzymes > 2. Transferases > 2.7  Transferring phosphorus-containing groups > 2.7.7  Nucleotidyltransferases > 2.7.7.7  DNA-directed DNA polymerase
DNA repair and recombination proteins > Eukaryotic type > TLS (translesion DNA synthesis) factors > Y-family DNA polymerases
DNA polymerases [br01612.html] > DNA polymerases in prokaryotes, eukaryotes and viruses

## Genes in model organisms
Homo sapiens (human): POLI
Mus musculus (house mouse): Poli
Drosophila melanogaster (fruit fly): PolI
Rattus norvegicus (rat): Poli
Danio rerio (zebrafish): poli

## Cross-references
GO: 0016000

## References
Bebenek K et al. 5'-Deoxyribose phosphate lyase activity of human DNA polymerase iota in vitro. Science 291:2156-9 (2001) doi:10.1126/science.1058386
